Reaction: 2-oxoglutarate (MNXM1368744) + a [protein]-L-lysine (MNXM729235) + O2 (MNXM735438) = CO2 (MNXM13) + succinate (MNXM25) + (3S)-3-hydroxy-L-lysine residue (MNXM742558)
Mass and charge balanced.

The same reaction in each source database:
- MetaCyc: a [protein]-L-lysine + 2-oxoglutarate + dioxygen => a [protein]-(3S)-3-hydroxy-L-lysine + succinate + CO2

Names: peptidyl-lysine (3S)-dioxygenase
EC numbers: 1.14.11.63 (peptidyl-lysine (3S)-dioxygenase)
Source identifiers: MetaCyc RXN-20177
MetaNetX MNXR164638
